Organism: Bacillus subtilis 168
Source: DBTBS 4.1

Genes; Synonyms; Direction; Genome position; function, COG ID and conserved groups, where given
murE; +; 1586330..1587814; COG0769M; murE-BAC murE-STA murE-STR
mraY; +; 1587926..1588900; COG0472M
murD; +; 1588901..1590256; COG0771M; murD-CLO murD-STR
spoVE; +; 1590317..1591417; COG0772D; spoVE-BAC
murG; +; 1591540..1592631; COG0707M; murG-BAC murG-STA
murB; ylxC; +; 1592663..1593574; COG0812M; murB-STR x1153-STA
divIB; tms-12; +; 1593704..1594495; COG1589M
ylxW; +; 1594492..1595187; COG3879S
ylxX; +; 1595210..1595917; COG3879S
sbp; +; 1595935..1596300; COG3856S; sbp-CLO
Operon evidence: Northern blotting (transcripts of 8.3, 6.0, 5.9, 4.9, 1.2, and 0.85 kb)
Reference: Henriques AO, et al. (1992), Harry EJ, et al. (1994)
Comments: The stem-loop structure downstream of spoVE may function as a read-through terminator. Northern blotting results suggest that the stem-loop structure downstream of murB does not function as a transcriptional terminator.
Binding factor
Regulation; Location; Absolute position; Binding seq.(cis-element); Experimental evidence
SigE; Promoter; -37:+6; 1590218..1590260; GGTGACATGTTTATAGATGCCGTGCATATGCTTAAGTAAGGGC
Theeragool G, et al. (1993): PE S1 RG DB Miyao A, et al. (1993): RO, RNAP purification
SigE; Promoter; -40:+9; 1590077..1590125; CTGGGAATACAACATGTCAAACGTGTCGATAATGTTGAACAAGCAGTAT
Theeragool G, et al. (1993): PE S1 RG DB Miyao A, et al. (1993): RO, RNAP purification
SpoIIID; Negative; -38:+21; 1590079..1590137; GGGAATACAACATGTCAAACGTGTCGATAATGTTGAACAAGCAGTATCTGCGGCGTTTG
Eichenberger P, et al. (2004): FT AR
SpoIIID; Negative; -38:+21; 1590218..1590276; GGTGACATGTTTATAGATGCCGTGCATATGCTTAAGTAAGGGCTTGTCTTGAAGTAAAT
Eichenberger P, et al. (2004): FT AR
SigA; Promoter; -50:+15; 1593567..1593631; ATCGCTGATTCAAGTTCTGACTGAAGCTGTTCATATGATATACTGTAAGCAAACGACAAACGGCA
Harry EJ, et al. (1994): PE DB SDM RG DP NB
Terminator sequence; Absolute position; Position from stop codon; Free energy [kcal/mol]
Downstream of
GGAAACAATTGATGCGATAACCCTGTCCAACAAAACAGGGTTATCGTTATGTTATAGAGAA >>>>>>>>>>>> <<<<<<<<<<<<
spoVE

Regulated operon: murE-mraY-murD-spoVE-murG-murB-divIB-ylxWX-sbp
